Triptolide in the treatment of systemic lupus erythematosus - regulatory effects on miR-146a in B cell TLR7 signaling pathway in mice
Triptolide in the treatment of systemic lupus erythematosus - regulatory effects on miR-146a in B cell TLR7 signaling pathway in mice. Yi Zhang, et al. Front Pharmacol. 2022;13:952775. PMC9539794, F6

The underlying mechanism wherein TP affects the differentiation of B cells into plasma cells by regulating miR-146a to inhibit the TLR7/NF-κB signaling pathway.

Automatic matches of the figure's words to Homo sapiens gene names (unchecked): TLR7, MYD88, IRAK1
